Pathway figure: Programmed cell death in aortic aneurysm and dissection: A potential therapeutic target
Paper: Programmed cell death in aortic aneurysm and dissection: A potential therapeutic target. Abhijit Chakraborty, et al. J Mol Cell Cardiol. ;163:67-80. PMC8816882, F2
Candidate Homo sapiens genes, from OCR of the figure and alias matching: GPX4, BAX, NLRP3, GSDMD, RIPK3, RIPK1, FADD, MLKL, TNF
Candidate Mus musculus genes, from OCR of the figure and alias matching: Bc1, Gpx4, Bax, Nlrp3, Gsdmd, Ripk3, Ripk1, Fadd, Mlkl, Fas, fa, Tnf, Fasl

Caption: Schematic diagram of programmed cell death pathways. The key components of apoptosis, necroptosis, pyroptosis and ferroptosis signaling pathways are shown. The intrinsic apoptosis pathway is primarily regulated by proteins of the Bcl family bound to the mitochondrial membrane, including Bcl-2/BclxL and BH3-only proteins, which function as antiapoptotic or proapoptotic regulatory proteins, respectively. Once activated, Bax and Bak are oligomerized and then act on mitochondria to induce the release of cytochrome c. Cytochrome c then binds APAF-1 to activate caspase-9. Caspase-9 cleaves procaspase-3 into mature caspase-3, which is the effector protein that executes apoptosis. The extrinsic apoptosis pathway is activated by death factor receptors such as FasL, TNF-α, and TRAIL after binding with their corresponding ligands. Once activated, death factor receptors recruit FADD through death effector domains to form DISC complexes, and procaspase-8 can be cleaved into mature caspase-8. Caspase-8 activates caspase-3 to execute apoptosis. Necroptosis is primarily regulated via the RIPK1/RIPK3/MLKL axis. Upon caspase-8 inhibition, RIPK1 binds with RIPK3 to form a functional heterodimer complex, which activates MLKL to promote necroptosis. Inflammatory caspases execute pyroptosis upon the initiation of canonical (i.e., mediated by the inflammasome and caspase-1) or noncanonical (i.e., mediated by caspase-4/5/11) mechanisms. Both pathways activate GSDMD cleavage. Truncated GSDMD translocates to the membrane and forms pores to release cytoplasmic components of the cell. This unleashes a local inflammatory cascade. Ferroptosis is mediated by lipid peroxide. GPX4 functions as a reductase in the presence of cofactor GSH to reduce toxic lipid peroxide (PE-OOH) to nontoxic lipid alcohol (PE-OH). xCT is a cystine/glutamate antiporter that regulates the production of GSH.
